Malonyl-CoA biosynthesis in Serratia proteamaculans (strain 568)

Class: Lipid metabolism

Sub-pathway: malonyl-CoA from acetyl-CoA
Step 1 of 1: Acetyl-coenzyme A carboxylase carboxyl transferase subunit alpha, gene accA (Spro_3774), UniProt A8GID0, EC 2.1.3.15
  N(6)-carboxybiotinyl-L-lysyl-[protein] + acetyl-CoA = N(6)-biotinyl-L-lysyl-[protein] + malonyl-CoA [RHEA:54728]
  Location: Cytoplasm
  Function: Component of the acetyl coenzyme A carboxylase (ACC) complex. First, biotin carboxylase catalyzes the carboxylation of biotin on its carrier protein (BCCP) and then the CO(2) group is transferred by the carboxyltransferase to acetyl-CoA to form malonyl-CoA.
  Evidence for the pathway: by sequence model
Step 1 of 1: Acetyl-coenzyme A carboxylase carboxyl transferase subunit beta, gene accD (Spro_3332), UniProt A8GH40, EC 2.1.3.15
  N(6)-carboxybiotinyl-L-lysyl-[protein] + acetyl-CoA = N(6)-biotinyl-L-lysyl-[protein] + malonyl-CoA [RHEA:54728]
  Cofactors: Zn(2+)
  Location: Cytoplasm
  Function: Component of the acetyl coenzyme A carboxylase (ACC) complex. Biotin carboxylase (BC) catalyzes the carboxylation of biotin on its carrier protein (BCCP) and then the CO(2) group is transferred by the transcarboxylase to acetyl-CoA to form malonyl-CoA.
  Evidence for the pathway: by sequence model
